Enzyme: (-)-drimenol synthase
EC 4.2.3.194
Class: Lyases > Carbon-oxygen lyases > Acting on phosphates
Systematic name: (2E,6E)-farnesyl-diphosphate diphospho-lyase [cyclising, (-)-drimenol-forming]
Also called: PhDS; VoTPS3; farnesyl pyrophosphate:drimenol cyclase; drimenol cyclase; (2E,6E)-farnesyl-diphosphate diphosphohydrolase (drimenol-forming)

## Reaction
* (2E,6E)-farnesyl diphosphate + H2O = (-)-drimenol + diphosphate

## Reactions in KEGG
* trans,trans-Farnesyl diphosphate + H2O <=> (-)-Drimenol + Diphosphate (R09628)

## Substrates
* (2E,6E)-farnesyl diphosphate; H2O

## Products
* (-)-drimenol; diphosphate

## Comment
* Isolated from the plants Valeriana officinalis (valerian) and Persicaria hydropiper (water pepper). The enzyme does not act on farnesol or drimenol diphosphate. Using 18-oxygen labelled water 18-oxygen was incorporated suggesting involvement of a stabilised carbocation or an equivalent species.

## Orthologs
* (-)-drimenol synthase (TPS3, K22967)

## History
* EC 4.2.3.194 created 2011 as EC 3.1.7.7, transferred 2017 to EC 4.2.3.194

## References
* Banthorp DV et al. Partial purification of farnesyl pyrophosphate:drimenol cyclase and geranylgerany pyrophosphate:sclareol cyclase, using cell culture as a source of material. Phytochemistry 31:3391-3395 (1992)
* Kwon M et al. Molecular cloning and characterization of drimenol synthase from valerian plant (Valeriana officinalis). FEBS Lett 588:4597-603 (2014) PMID:25447532
* Henquet MGL et al. Identification of a drimenol synthase and drimenol oxidase from Persicaria hydropiper, involved in the biosynthesis of insect deterrent drimanes. Plant J 90:1052-1063 (2017) PMID:28258968
